Zinc
Corbicula fluminea, Comparative Toxicogenomics Database, MeSH D015032

Zinc results in increased expression of protein:
- ABCB1 (PMID 15084411)

Interactions in context:
- Zinc inhibits the reaction [Cadmium results in increased expression of COX1 mRNA] (PMID 16799862)
